Relations of Homo sapiens H3C3 in PhosphoSitePlus, through Pathway Commons

H3C3 has its phosphorylation controlled by AKT1 [PMID 19363025, 20860994, 22158034, 23186163, 24719451, 25553095 and 3 more]; AKT2 [PMID 6281254, 10856237, 10911985, 10949293, 11314006, 11441012 and 188 more]; AURKA [PMID 6281254, 10856237, 10911985, 10949293, 11314006, 11784863 and 165 more]; AURKB [PMID 6281254, 10856237, 10911985, 10949293, 11314006, 11441012 and 191 more]; AURKC [PMID 6281254, 10856237, 10911985, 10949293, 11314006, 11784863 and 165 more]; CDK8 [PMID 6281254, 10856237, 10911985, 10949293, 11314006, 11784863 and 165 more]; CHEK1 [PMID 18066052, 18243098, 19407812, 20860994, 20948546, 21357687 and 11 more]; CHUK [PMID 6281254, 10856237, 10911985, 10949293, 11314006, 11784863 and 165 more]; HASPIN [PMID 15681610, 15846065, 17084365, 17644761, 17938195, 18617507 and 14 more]; IGF1R [PMID 19783980, 21156283, 21253578, 23312004, 25553095, 26175159 and 3 more]; JAK1 [PMID 19783980, 21156283, 21253578, 23312004, 25553095, 26175159 and 3 more]; JAK2 [PMID 19783980, 21156283, 21253578, 23312004, 25553095, 26175159 and 3 more]; MAP3K20 [PMID 11441012, 12082625, 12686604, 15010460, 15681610, 15684425 and 37 more]; PAK1 [PMID 6281254, 10856237, 10911985, 10949293, 11314006, 11784863 and 165 more]; PBK [PMID 6281254, 10856237, 10911985, 10949293, 11314006, 11784863 and 165 more]; PIM1 [PMID 6281254, 10856237, 10911985, 10949293, 11314006, 11784863 and 165 more]; PKM [PMID 18066052, 18243098, 19407812, 20860994, 20948546, 21357687 and 11 more]; PKN1 [PMID 18066052, 18243098, 19407812, 20860994, 20948546, 21357687 and 11 more]; PRKCA [PMID 20190764, 20228790, 25482560, 25553095, 28784805]; PRKCB [PMID 20190764, 20228790, 25482560, 25553095, 28784805]; PRKCD [PMID 19363025, 20860994, 22158034, 23186163, 24719451, 25553095 and 3 more]; PRKCQ [PMID 6281254, 10856237, 10911985, 10949293, 11314006, 11784863 and 165 more]; ROCK1 [PMID 6281254, 10856237, 10911985, 10949293, 11314006, 11441012 and 183 more]; RPS6KA3 [PMID 6281254, 10856237, 10911985, 10949293, 11314006, 11784863 and 165 more]; RPS6KA4 [PMID 11441012, 12082625, 12686604, 15010460, 15681610, 15684425 and 37 more].
H3C3 has its phosphorylation controlled by RPS6KA5 [PMID 6281254, 10856237, 10911985, 10949293, 11314006, 11441012 and 183 more]; TGM2 [PMID 6281254, 10856237, 10911985, 10949293, 11314006, 11441012 and 183 more]; TLK1 [PMID 6281254, 10856237, 10911985, 10949293, 11314006, 11784863 and 165 more]; TRPM6 [PMID 15681610, 15846065, 17084365, 17644761, 17938195, 18617507 and 16 more]; VRK1 [PMID 6281254, 10856237, 10911985, 10949293, 11314006, 11784863 and 173 more].
H3C3 has its state changed by PKN1 [PMID 16079795, 16603238, 18066052, 18243098, 19407812, 20860994 and 13 more].